Organism: Homo sapiens

Regulation collected from pathway and interaction resources:
- FOXP3 (Forkhead box protein P3) regulates transcription of [this gene product] [HTRIdb; PMID 20554955]

Intercellular roles and location: intracellular

Target: TBCA
Identifier: O75347
Protein name: Tubulin-specific chaperone A